Crtam: innate immunity interactions
Curated in InnateDB. Organism: Mus musculus.

Egr2 interacts with Crtam (physical association; Crtam dna). chromatin immunoprecipitation assay, CD4-positive helper T cell, lymphoid tissue, PMID 23548837